Pathway: terpenoid biosynthesis
Organism: Penicillium canescens

Class: Secondary metabolite biosynthesis

Member: Non-reducing polyketide synthase olcA, gene olcA, UniProt P9WEQ0, EC 2.3.1.-
  nicotinyl-CoA + 2 malonyl-CoA + H(+) => 4-hydroxy-6-(pyridin-3-yl)-2H-pyran-2-one + 2 CO2 + 3 CoA [RHEA:64336] PMID:30090271
  Evidence for the pathway: experimental (PMID:30090271)
Member: Cytochrome P450 monooxygenase olcB, gene olcB, UniProt P9WEQ1, EC 1.-.-.-
  Cofactors: heme
  Location: Membrane; Single-pass membrane protein
  Function: Cytochrome P450 monooxygenase; part of the gene cluster that mediates the biosynthesis of 15-deoxyoxalicine B (PubMed:30090271). The first step of the pathway is the synthesis of nicotinyl-CoA from nicotinic acid by the nicotinic acid-CoA ligase olcI (PubMed:30090271). Nicotinyl-CoA is then a substrate of polyketide synthase olcA to produce 4-hydroxy-6-(3-pyridinyl)-2H-pyran-2-one (HPPO) which is further prenylated by the polyprenyl transferase olcH to yield geranylgeranyl-HPPO (PubMed:30090271). Geranylgeranyl pyrophosphate is provided by the cluster-specific geranylgeranyl pyrophosphate synthase olcC (PubMed:30090271). The FAD-dependent monooxygenase olcE catalyzes the epoxidation of geranylgeranyl-HPPO and the terpene cyclase olcD catalyzes the cyclization of the terpenoid component, resulting in the formation of the tricyclic terpene moiety seen in predecaturin E (PubMed:30090271). The cytochrome P450 monooxygenase then catalyzes the allylic oxidation of predecaturin E, which is followed by spirocylization with concomitant loss of one molecule of water to form decaturin E (PubMed:30090271). Decaturin E is the substrate of the cytochrome P450 monooxygenase olcJ which hydroxylates it at the C-29 position to form decaturin F (PubMed:30090271). The short-chain dehydrogenase/reductase olcF may catalyze the oxidation of decaturin F to generate the 29-hydroxyl-27-one intermediate, and subsequent hemiacetal formation probably leads to the formation of decaturin C (Probable). The dioxygenase olcK may be a peroxisomal enzyme that catalyzes the hydroxylation of decaturin C into decaturin A once decaturin C is shuttled into the peroxisome by the MFS transporter olcL (Probable). Finally the cytochrome P450 monooxygenase olcB catalyzes the oxidative rearrangement to yield 15-deoxyoxalicine B (PubMed:30090271). In the absence of olcJ, decaturin E may be shunted to a pathway in which it is oxidized to a ketone, possibly by olcF, to form decaturin D, which undergoes further allylic oxidation to yield decaturin G (PubMed:30090271). Moreover, in the absence of oclK or oclL, oclB can convert decaturin C into 15-deoxyoxalicine A (PubMed:30090271).
  Evidence for the pathway: experimental (PMID:30090271)
Member: Geranylgeranyl pyrophosphate synthase olcC, gene olcC, UniProt P9WEQ2, EC 2.5.1.-, 2.5.1.1, 2.5.1.29, 2.5.1.10
  isopentenyl diphosphate + dimethylallyl diphosphate = (2E)-geranyl diphosphate + diphosphate [RHEA:22408]
  isopentenyl diphosphate + (2E)-geranyl diphosphate = (2E,6E)-farnesyl diphosphate + diphosphate [RHEA:19361]
  isopentenyl diphosphate + (2E,6E)-farnesyl diphosphate = (2E,6E,10E)-geranylgeranyl diphosphate + diphosphate [RHEA:17653]
  Cofactors: Mg(2+)
  Evidence for the pathway: experimental (PMID:30090271)
Member: Terpene cyclase olcD, gene olcD, UniProt P9WEQ3, EC 4.2.3.-
  Location: Membrane; Multi-pass membrane protein
  Function: Terpene cyclase; part of the gene cluster that mediates the biosynthesis of 15-deoxyoxalicine B (PubMed:30090271). The first step of the pathway is the synthesis of nicotinyl-CoA from nicotinic acid by the nicotinic acid-CoA ligase olcI (PubMed:30090271). Nicotinyl-CoA is then a substrate of polyketide synthase olcA to produce 4-hydroxy-6-(3-pyridinyl)-2H-pyran-2-one (HPPO) which is further prenylated by the polyprenyl transferase olcH to yield geranylgeranyl-HPPO (PubMed:30090271). Geranylgeranyl pyrophosphate is provided by the cluster-specific geranylgeranyl pyrophosphate synthase olcC (PubMed:30090271). The FAD-dependent monooxygenase olcE catalyzes the epoxidation of geranylgeranyl-HPPO and the terpene cyclase olcD catalyzes the cyclization of the terpenoid component, resulting in the formation of the tricyclic terpene moiety seen in predecaturin E (PubMed:30090271). The cytochrome P450 monooxygenase then catalyzes the allylic oxidation of predecaturin E, which is followed by spirocylization with concomitant loss of one molecule of water to form decaturin E (PubMed:30090271). Decaturin E is the substrate of the cytochrome P450 monooxygenase olcJ which hydroxylates it at the C-29 position to form decaturin F (PubMed:30090271). The short-chain dehydrogenase/reductase olcF may catalyze the oxidation of decaturin F to generate the 29-hydroxyl-27-one intermediate, and subsequent hemiacetal formation probably leads to the formation of decaturin C (Probable). The dioxygenase olcK may be a peroxisomal enzyme that catalyzes the hydroxylation of decaturin C into decaturin A once decaturin C is shuttled into the peroxisome by the MFS transporter olcL (Probable). Finally the cytochrome P450 monooxygenase olcB catalyzes the oxidative rearrangement to yield 15-deoxyoxalicine B (PubMed:30090271). In the absence of olcJ, decaturin E may be shunted to a pathway in which it is oxidized to a ketone, possibly by olcF, to form decaturin D, which undergoes further allylic oxidation to yield decaturin G (PubMed:30090271). Moreover, in the absence of oclK or oclL, oclB can convert decaturin C into 15-deoxyoxalicine A (PubMed:30090271).
  Evidence for the pathway: experimental (PMID:30090271)
Member: FAD-dependent monooxygenase olcE, gene olcE, UniProt P9WEQ4, EC 1.-.-.-
  Cofactors: FAD
  Location: Membrane; Single-pass membrane protein
  Function: FAD-dependent monooxygenase; part of the gene cluster that mediates the biosynthesis of 15-deoxyoxalicine B (PubMed:30090271). The first step of the pathway is the synthesis of nicotinyl-CoA from nicotinic acid by the nicotinic acid-CoA ligase olcI (PubMed:30090271). Nicotinyl-CoA is then a substrate of polyketide synthase olcA to produce 4-hydroxy-6-(3-pyridinyl)-2H-pyran-2-one (HPPO) which is further prenylated by the polyprenyl transferase olcH to yield geranylgeranyl-HPPO (PubMed:30090271). Geranylgeranyl pyrophosphate is provided by the cluster-specific geranylgeranyl pyrophosphate synthase olcC (PubMed:30090271). The FAD-dependent monooxygenase olcE catalyzes the epoxidation of geranylgeranyl-HPPO and the terpene cyclase olcD catalyzes the cyclization of the terpenoid component, resulting in the formation of the tricyclic terpene moiety seen in predecaturin E (PubMed:30090271). The cytochrome P450 monooxygenase then catalyzes the allylic oxidation of predecaturin E, which is followed by spirocylization with concomitant loss of one molecule of water to form decaturin E (PubMed:30090271). Decaturin E is the substrate of the cytochrome P450 monooxygenase olcJ which hydroxylates it at the C-29 position to form decaturin F (PubMed:30090271). The short-chain dehydrogenase/reductase olcF may catalyze the oxidation of decaturin F to generate the 29-hydroxyl-27-one intermediate, and subsequent hemiacetal formation probably leads to the formation of decaturin C (Probable). The dioxygenase olcK may be a peroxisomal enzyme that catalyzes the hydroxylation of decaturin C into decaturin A once decaturin C is shuttled into the peroxisome by the MFS transporter olcL (Probable). Finally the cytochrome P450 monooxygenase olcB catalyzes the oxidative rearrangement to yield 15-deoxyoxalicine B (PubMed:30090271). In the absence of olcJ, decaturin E may be shunted to a pathway in which it is oxidized to a ketone, possibly by olcF, to form decaturin D, which undergoes further allylic oxidation to yield decaturin G (PubMed:30090271). Moreover, in the absence of oclK or oclL, oclB can convert decaturin C into 15-deoxyoxalicine A (PubMed:30090271).
  Evidence for the pathway: experimental (PMID:30090271)
Member: Short-chain dehydrogenase/reductase olcF, gene olcF, UniProt P9WEQ5, EC 1.1.1.-
  Function: Short-chain dehydrogenase/reductase; part of the gene cluster that mediates the biosynthesis of 15-deoxyoxalicine B (PubMed:30090271). The first step of the pathway is the synthesis of nicotinyl-CoA from nicotinic acid by the nicotinic acid-CoA ligase olcI (PubMed:30090271). Nicotinyl-CoA is then a substrate of polyketide synthase olcA to produce 4-hydroxy-6-(3-pyridinyl)-2H-pyran-2-one (HPPO) which is further prenylated by the polyprenyl transferase olcH to yield geranylgeranyl-HPPO (PubMed:30090271). Geranylgeranyl pyrophosphate is provided by the cluster-specific geranylgeranyl pyrophosphate synthase olcC (PubMed:30090271). The FAD-dependent monooxygenase olcE catalyzes the epoxidation of geranylgeranyl-HPPO and the terpene cyclase olcD catalyzes the cyclization of the terpenoid component, resulting in the formation of the tricyclic terpene moiety seen in predecaturin E (PubMed:30090271). The cytochrome P450 monooxygenase then catalyzes the allylic oxidation of predecaturin E, which is followed by spirocylization with concomitant loss of one molecule of water to form decaturin E (PubMed:30090271). Decaturin E is the substrate of the cytochrome P450 monooxygenase olcJ which hydroxylates it at the C-29 position to form decaturin F (PubMed:30090271). The short-chain dehydrogenase/reductase olcF may catalyze the oxidation of decaturin F to generate the 29-hydroxyl-27-one intermediate, and subsequent hemiacetal formation probably leads to the formation of decaturin C (Probable). The dioxygenase olcK may be a peroxisomal enzyme that catalyzes the hydroxylation of decaturin C into decaturin A once decaturin C is shuttled into the peroxisome by the MFS transporter olcL (Probable). Finally the cytochrome P450 monooxygenase olcB catalyzes the oxidative rearrangement to yield 15-deoxyoxalicine B (PubMed:30090271). In the absence of olcJ, decaturin E may be shunted to a pathway in which it is oxidized to a ketone, possibly by olcF, to form decaturin D, which undergoes further allylic oxidation to yield decaturin G (PubMed:30090271). Moreover, in the absence of oclK or oclL, oclB can convert decaturin C into 15-deoxyoxalicine A (PubMed:30090271).
  Evidence for the pathway: experimental (PMID:30090271)
Member: Cytochrome P450 monooxygenase olcG, gene olcG, UniProt P9WEQ6, EC 1.-.-.-
  Cofactors: heme
  Location: Membrane; Single-pass membrane protein
  Function: Cytochrome P450 monooxygenase; part of the gene cluster that mediates the biosynthesis of 15-deoxyoxalicine B (PubMed:30090271). The first step of the pathway is the synthesis of nicotinyl-CoA from nicotinic acid by the nicotinic acid-CoA ligase olcI (PubMed:30090271). Nicotinyl-CoA is then a substrate of polyketide synthase olcA to produce 4-hydroxy-6-(3-pyridinyl)-2H-pyran-2-one (HPPO) which is further prenylated by the polyprenyl transferase olcH to yield geranylgeranyl-HPPO (PubMed:30090271). Geranylgeranyl pyrophosphate is provided by the cluster-specific geranylgeranyl pyrophosphate synthase olcC (PubMed:30090271). The FAD-dependent monooxygenase olcE catalyzes the epoxidation of geranylgeranyl-HPPO and the terpene cyclase olcD catalyzes the cyclization of the terpenoid component, resulting in the formation of the tricyclic terpene moiety seen in predecaturin E (PubMed:30090271). The cytochrome P450 monooxygenase then catalyzes the allylic oxidation of predecaturin E, which is followed by spirocylization with concomitant loss of one molecule of water to form decaturin E (PubMed:30090271). Decaturin E is the substrate of the cytochrome P450 monooxygenase olcJ which hydroxylates it at the C-29 position to form decaturin F (PubMed:30090271). The short-chain dehydrogenase/reductase olcF may catalyze the oxidation of decaturin F to generate the 29-hydroxyl-27-one intermediate, and subsequent hemiacetal formation probably leads to the formation of decaturin C (Probable). The dioxygenase olcK may be a peroxisomal enzyme that catalyzes the hydroxylation of decaturin C into decaturin A once decaturin C is shuttled into the peroxisome by the MFS transporter olcL (Probable). Finally the cytochrome P450 monooxygenase olcB catalyzes the oxidative rearrangement to yield 15-deoxyoxalicine B (PubMed:30090271). In the absence of olcJ, decaturin E may be shunted to a pathway in which it is oxidized to a ketone, possibly by olcF, to form decaturin D, which undergoes further allylic oxidation to yield decaturin G (PubMed:30090271). Moreover, in the absence of oclK or oclL, oclB can convert decaturin C into 15-deoxyoxalicine A (PubMed:30090271).
  Evidence for the pathway: experimental (PMID:30090271)
Member: Polyprenyl transferase olcH, gene olcH, UniProt P9WEQ7, EC 2.5.1.-
  Cofactors: Mg(2+)
  Location: Membrane; Multi-pass membrane protein
  Function: Polyprenyl transferase; part of the gene cluster that mediates the biosynthesis of 15-deoxyoxalicine B (PubMed:30090271). The first step of the pathway is the synthesis of nicotinyl-CoA from nicotinic acid by the nicotinic acid-CoA ligase olcI (PubMed:30090271). Nicotinyl-CoA is then a substrate of polyketide synthase olcA to produce 4-hydroxy-6-(3-pyridinyl)-2H-pyran-2-one (HPPO) which is further prenylated by the polyprenyl transferase olcH to yield geranylgeranyl-HPPO (PubMed:30090271). Geranylgeranyl pyrophosphate is provided by the cluster-specific geranylgeranyl pyrophosphate synthase olcC (PubMed:30090271). The FAD-dependent monooxygenase olcE catalyzes the epoxidation of geranylgeranyl-HPPO and the terpene cyclase olcD catalyzes the cyclization of the terpenoid component, resulting in the formation of the tricyclic terpene moiety seen in predecaturin E (PubMed:30090271). The cytochrome P450 monooxygenase then catalyzes the allylic oxidation of predecaturin E, which is followed by spirocylization with concomitant loss of one molecule of water to form decaturin E (PubMed:30090271). Decaturin E is the substrate of the cytochrome P450 monooxygenase olcJ which hydroxylates it at the C-29 position to form decaturin F (PubMed:30090271). The short-chain dehydrogenase/reductase olcF may catalyze the oxidation of decaturin F to generate the 29-hydroxyl-27-one intermediate, and subsequent hemiacetal formation probably leads to the formation of decaturin C (Probable). The dioxygenase olcK may be a peroxisomal enzyme that catalyzes the hydroxylation of decaturin C into decaturin A once decaturin C is shuttled into the peroxisome by the MFS transporter olcL (Probable). Finally the cytochrome P450 monooxygenase olcB catalyzes the oxidative rearrangement to yield 15-deoxyoxalicine B (PubMed:30090271). In the absence of olcJ, decaturin E may be shunted to a pathway in which it is oxidized to a ketone, possibly by olcF, to form decaturin D, which undergoes further allylic oxidation to yield decaturin G (PubMed:30090271). Moreover, in the absence of oclK or oclL, oclB can convert decaturin C into 15-deoxyoxalicine A (PubMed:30090271).
  Evidence for the pathway: experimental (PMID:30090271)
Member: Nicotinic acid-CoA ligase olcI, gene olcI, UniProt P9WEQ8, EC 6.2.1.-
  nicotinate + ATP + CoA => nicotinyl-CoA + AMP + diphosphate [RHEA:64332] PMID:30090271
  Evidence for the pathway: experimental (PMID:30090271)
Member: Cytochrome P450 monooxygenase olcJ, gene olcJ, UniProt P9WEQ9, EC 1.-.-.-
  Cofactors: heme
  Location: Membrane; Single-pass membrane protein
  Function: Cytochrome P450 monooxygenase; part of the gene cluster that mediates the biosynthesis of 15-deoxyoxalicine B (PubMed:30090271). The first step of the pathway is the synthesis of nicotinyl-CoA from nicotinic acid by the nicotinic acid-CoA ligase olcI (PubMed:30090271). Nicotinyl-CoA is then a substrate of polyketide synthase olcA to produce 4-hydroxy-6-(3-pyridinyl)-2H-pyran-2-one (HPPO) which is further prenylated by the polyprenyl transferase olcH to yield geranylgeranyl-HPPO (PubMed:30090271). Geranylgeranyl pyrophosphate is provided by the cluster-specific geranylgeranyl pyrophosphate synthase olcC (PubMed:30090271). The FAD-dependent monooxygenase olcE catalyzes the epoxidation of geranylgeranyl-HPPO and the terpene cyclase olcD catalyzes the cyclization of the terpenoid component, resulting in the formation of the tricyclic terpene moiety seen in predecaturin E (PubMed:30090271). The cytochrome P450 monooxygenase then catalyzes the allylic oxidation of predecaturin E, which is followed by spirocylization with concomitant loss of one molecule of water to form decaturin E (PubMed:30090271). Decaturin E is the substrate of the cytochrome P450 monooxygenase olcJ which hydroxylates it at the C-29 position to form decaturin F (PubMed:30090271). The short-chain dehydrogenase/reductase olcF may catalyze the oxidation of decaturin F to generate the 29-hydroxyl-27-one intermediate, and subsequent hemiacetal formation probably leads to the formation of decaturin C (Probable). The dioxygenase olcK may be a peroxisomal enzyme that catalyzes the hydroxylation of decaturin C into decaturin A once decaturin C is shuttled into the peroxisome by the MFS transporter olcL (Probable). Finally the cytochrome P450 monooxygenase olcB catalyzes the oxidative rearrangement to yield 15-deoxyoxalicine B (PubMed:30090271). In the absence of olcJ, decaturin E may be shunted to a pathway in which it is oxidized to a ketone, possibly by olcF, to form decaturin D, which undergoes further allylic oxidation to yield decaturin G (PubMed:30090271). Moreover, in the absence of oclK or oclL, oclB can convert decaturin C into 15-deoxyoxalicine A (PubMed:30090271).
  Evidence for the pathway: experimental (PMID:30090271)
Member: Dioxygenase olcK, gene olcK, UniProt P9WEP3, EC 1.14.11.-
  Cofactors: Fe cation
  Location: Peroxisome matrix
  Function: Dioxygenase; part of the gene cluster that mediates the biosynthesis of 15-deoxyoxalicine B (PubMed:30090271). The first step of the pathway is the synthesis of nicotinyl-CoA from nicotinic acid by the nicotinic acid-CoA ligase olcI (PubMed:30090271). Nicotinyl-CoA is then a substrate of polyketide synthase olcA to produce 4-hydroxy-6-(3-pyridinyl)-2H-pyran-2-one (HPPO) which is further prenylated by the polyprenyl transferase olcH to yield geranylgeranyl-HPPO (PubMed:30090271). Geranylgeranyl pyrophosphate is provided by the cluster-specific geranylgeranyl pyrophosphate synthase olcC (PubMed:30090271). The FAD-dependent monooxygenase olcE catalyzes the epoxidation of geranylgeranyl-HPPO and the terpene cyclase olcD catalyzes the cyclization of the terpenoid component, resulting in the formation of the tricyclic terpene moiety seen in predecaturin E (PubMed:30090271). The cytochrome P450 monooxygenase then catalyzes the allylic oxidation of predecaturin E, which is followed by spirocylization with concomitant loss of one molecule of water to form decaturin E (PubMed:30090271). Decaturin E is the substrate of the cytochrome P450 monooxygenase olcJ which hydroxylates it at the C-29 position to form decaturin F (PubMed:30090271). The short-chain dehydrogenase/reductase olcF may catalyze the oxidation of decaturin F to generate the 29-hydroxyl-27-one intermediate, and subsequent hemiacetal formation probably leads to the formation of decaturin C (Probable). The dioxygenase olcK may be a peroxisomal enzyme that catalyzes the hydroxylation of decaturin C into decaturin A once decaturin C is shuttled into the peroxisome by the MFS transporter olcL (Probable). Finally the cytochrome P450 monooxygenase olcB catalyzes the oxidative rearrangement to yield 15-deoxyoxalicine B (PubMed:30090271). In the absence of olcJ, decaturin E may be shunted to a pathway in which it is oxidized to a ketone, possibly by olcF, to form decaturin D, which undergoes further allylic oxidation to yield decaturin G (PubMed:30090271). Moreover, in the absence of oclK or oclL, oclB can convert decaturin C into 15-deoxyoxalicine A (PubMed:30090271).
  Evidence for the pathway: experimental (PMID:30090271)
